Automatic matches of the figure's words to Homo sapiens gene names (unchecked): PCSK9, LDLR, APOB, HNF1A, MTOR, INSR, SREBF2, HNF4A, INSIG1, SCAP, INS, HMGCR, AMFR

Caption: A. PCSK9 molecular network; Red represents a close relationship; B. PCSK9 signaling pathway and associated changes in mRNA levels assessed by microarray analysis.
Paper: Actinidia chinensis Planch root extract inhibits cholesterol metabolism in hepatocellular carcinoma through upregulation of PCSK9. Mingyan He, et al. Oncotarget. 2017 Jun 27;8(26):42136-42148. PMC5522055, F3
Pathway figure: Actinidia chinensis Planch root extract inhibits cholesterol metabolism in hepatocellular carcinoma through upregulation of PCSK9
